JAK/STAT signaling pathway
Organism: Drosophila melanogaster
Source: FlyPhoneDB2

Ligand -> receptor pairs (+ joins subunits):
- upd1 -> dome (high rank; annotation)
- upd2 -> dome (high rank; annotation)
- upd3 -> dome (high rank; annotation)

Ligand-side genes: upd1; upd2; upd3
Receptor genes: dome (Cytokine receptor)